L-tryptophan biosynthesis in Cochliobolus heterostrophus (Southern corn leaf blight fungus) (Bipolaris maydis)

Class: Amino-acid biosynthesis

Sub-pathway: L-tryptophan from chorismate
Step 1 of 5: Multifunctional tryptophan biosynthesis protein, gene TRP1, UniProt Q92411, EC 4.1.3.27, 4.1.1.48, 5.3.1.24
  N-(5-phospho-beta-D-ribosyl)anthranilate = 1-(2-carboxyphenylamino)-1-deoxy-D-ribulose 5-phosphate [RHEA:21540]
  1-(2-carboxyphenylamino)-1-deoxy-D-ribulose 5-phosphate + H(+) = (1S,2R)-1-C-(indol-3-yl)glycerol 3-phosphate + CO2 + H2O [RHEA:23476]
  chorismate + L-glutamine = anthranilate + pyruvate + L-glutamate + H(+) [RHEA:21732]
Step 3 of 5: Multifunctional tryptophan biosynthesis protein, gene TRP1, UniProt Q92411, EC 4.1.3.27, 4.1.1.48, 5.3.1.24
  N-(5-phospho-beta-D-ribosyl)anthranilate = 1-(2-carboxyphenylamino)-1-deoxy-D-ribulose 5-phosphate [RHEA:21540]
  1-(2-carboxyphenylamino)-1-deoxy-D-ribulose 5-phosphate + H(+) = (1S,2R)-1-C-(indol-3-yl)glycerol 3-phosphate + CO2 + H2O [RHEA:23476]
  chorismate + L-glutamine = anthranilate + pyruvate + L-glutamate + H(+) [RHEA:21732]
Step 4 of 5: Multifunctional tryptophan biosynthesis protein, gene TRP1, UniProt Q92411, EC 4.1.3.27, 4.1.1.48, 5.3.1.24
  N-(5-phospho-beta-D-ribosyl)anthranilate = 1-(2-carboxyphenylamino)-1-deoxy-D-ribulose 5-phosphate [RHEA:21540]
  1-(2-carboxyphenylamino)-1-deoxy-D-ribulose 5-phosphate + H(+) = (1S,2R)-1-C-(indol-3-yl)glycerol 3-phosphate + CO2 + H2O [RHEA:23476]
  chorismate + L-glutamine = anthranilate + pyruvate + L-glutamate + H(+) [RHEA:21732]
  Function: Trifunctional enzyme bearing the Gln amidotransferase (GATase) domain of anthranilate synthase, indole-glycerolphosphate synthase, and phosphoribosylanthranilate isomerase activities.
